Reaction: PMF (MNXM01) [side 1] + a xenobiotic (MNXM96994) [side 2] = PMF (MNXM01) [side 2] + a xenobiotic (MNXM96994) [side 1]
Mass and charge balanced. Transport between compartments.
Compounds:
- PMF (MNXM01; mnx:PMF), H, charge 1, SMILES [H+]
- a xenobiotic (MNXM96994; metacycM:Xenobiotic)

The same reaction in each source database:
- MetaCyc: a xenobiotic [inside] + H+ [outside] <=> a xenobiotic [outside] + H+ [inside]

Names: xenobiotic:proton antiport

Source identifiers: MetaCyc TRANS-RXN-484
MetaNetX MNXR200707
